TRP channels

Organism: Homo sapiens
Source: Reactome R-HSA-3295583; GO: calcium ion transmembrane transport (GO:0070588)

Part of: Stimuli-sensing channels

Transient receptor potential (TRP) channel proteins were first discovered in Drosophila melanogaster and have many homologues in other species including humans. TRPs form cationic channels that can detect sensory stimuli such as temperature, pH or oxidative stress and transduce that into either electrical (change in membrane potential) or chemical signals (change in intracellular Ca2+ concentration). In humans, there are 28 TRP genes arranged into 6 subfamilies; TRPA, TRPC, TRPM, TRPML, TRPP, and TRPV (Wu et al. 2010). Each TRP channel subunit consists of six putative transmembrane-spanning segments (S1-S6) with a pore-forming loop between S5 and S6. These subunits assemble into tetramers to form functional channels. All functionally characterized TRP channels are permeable to Ca2+ except TRMP4 and 5 which are only permeable to monovalent cations such as Na+ (Latorre et al. 2009). Most TRPs can cause channelopathies which are risk factors for many disease states (Nilius & Owsianik 2010).
PMID: 20127491, 20347603, 20025796, 20716668

Steps (the source gives no order):

1. TRPV1 binds TRPV1 agonists
Capsaicin is an active component of chili peppers, which are plants belonging to the genus Capsicum. It is a chemical irritant for mammals, including humans. Capsaicin, as a member of the vanilloid family, binds to the vanilloid receptor subtype 1 (TRPV1) (Hayes et al. 2000). TRPV1, which can also be stimulated with heat, protons and physical abrasion, allows Ca2+ influx through the cell membrane when activated. The resulting depolarization of the neuron stimulates signalling to the brain. This whole process is called nociception. Capsaicin and many other natural and synthetic receptor agonists display potential in the relief of chronic pain (Smart et al. 2001, O'Neill et al. 2012, Batiha et al. 2020).
Reaction: TRPV1 agonists [extracellular region] + TRPV1 [plasma membrane] → TRPV1:TRPV1 agonists [plasma membrane]
Where:
  TRPV1 agonists = any of capsaicin, zucapsaicin, olvanil, resiniferatoxin
  capsaicin = capsaicin [Guide to Pharmacology:2486]
  zucapsaicin = zucapsaicin [Guide to Pharmacology:11576]
  olvanil = olvanil [Guide to Pharmacology:2488]
  resiniferatoxin = resiniferatoxin [Guide to Pharmacology:2491]
  TRPV1:TRPV1 agonists = complex of TRPV1 agonists, TRPV1
PMID: 23023032, 11050376, 11301059, 32707790

2. TRPV1 transports Ca2+ from extracellular region to cytosol
All functionally characterized TRP channels are permeable to the divalent cation Ca2+ except TRPM4 and 5 (Latorre et al. 2009, Wu et al. 2010). Transient receptor potential cation channel subfamily V member 1 (TRPV1) is a ligand-activated non-selective calcium permeant cation channel involved in the detection of noxious chemical and thermal stimuli. It is involved in the mediation of inflammatory pain and hyperalgesia (Hayes et al. 2000, Cortright et al. 2001).
Reaction: Ca2+ [extracellular region] → Ca2+ [cytosol]
Catalyst: TRPV1 [plasma membrane], voltage-gated calcium channel activity
Positive regulators: RIP1:RIP3:MLKL oligomer [cytosol]
Where:
  RIP1:RIP3:MLKL oligomer = complex of RIP1:RIP3 oligomer, p-T357,S358-MLKL oligomer
PMID: 11050376, 20025796, 11243859, 20716668

3. TRPs transport extracellular Ca2+ to cytosol
All functionally characterized TRP channels are permeable to the divalent cation Ca2+ except TRPM4 and 5 (Latorre et al. 2009, Wu et al. 2010).
Reaction: Ca2+ [extracellular region] → Ca2+ [cytosol]
Catalyst: TRPs [plasma membrane], calcium channel activity
Positive regulators: RIP1:RIP3:MLKL oligomer [cytosol]
Where:
  TRPs = any of MCOLN1, MCOLN2, MCOLN3, TRPA1, TRPC1, TRPC3(1-848), TRPC4, TRPC4AP, TRPC5, TRPC6, TRPC7, TRPM1, TRPM2, TRPM3, TRPM6, TRPM7, TRPM8, TRPV1, TRPV2, TRPV3, TRPV4, TRPV5, TRPV6
PMID: 20025796, 20716668

4. TRPA1 tetramer transports Ca2+ from extracellular region to cytosol
All functionally characterized TRP channels are permeable to the divalent cation Ca2+ except TRPM4 and 5 (Latorre et al. 2009, Wu et al. 2010). Transient receptor potential cation channel subfamily A member 1 (TRPA1) is a homotetrametric channel expressed in the PNS and CNS which involved in pain detection (Moparthy et al. 2014, Paulsen et al. 2015). It acts as a sensor of chemical, thermal, mechanical and somotic stimuli (Zhang et al. 2008).
Reaction: Ca2+ [extracellular region] → Ca2+ [cytosol]
Catalyst: TRPA1 tetramer [plasma membrane], voltage-gated calcium channel activity
Positive regulators: RIP1:RIP3:MLKL oligomer [cytosol]
Where:
  TRPA1 tetramer = complex of 4 TRPA1
PMID: 25855297, 18279313, 25389312, 20025796, 20716668

5. TRPV1 binds TRPV1 blockers
Capsazepine is a synthetic antagonist of capsaicin. It is used as a biochemical tool in the study of TRPV ion channels (Valenzano & Sun 2004). Capsazepine blocks the painful sensation of heat caused by capsaicin which activates the TRPV1 ion channel (Bevan et al. 1992). Another potent TRPV1 channel blocker is ruthenium red, used as another tool for TRPV channel pharmacology (McIntyre et al. 2001, Smart et al. 2001). Antagonists of PRPV1 have yet to reach the clinic. While capsazepine has proven a useful tool for unraveling the molecular pharmacology of TRPV1, in vivo studies have had limited success due to poor pharmacokinetic properties and species selectivity (Valenzano & Sun 2004).
Reaction: TRPV1 blockers [extracellular region] + TRPV1 [plasma membrane] → TRPV1:TRPV1 blockers [plasma membrane]
Where:
  TRPV1 blockers = any of capsazepine, ruthenium red
  capsazepine = capsazepine [Guide to Pharmacology:2461]
  ruthenium red = ruthenium red [Guide to Pharmacology:2432]
  TRPV1:TRPV1 blockers = complex of TRPV1 blockers, TRPV1
PMID: 11226139, 1422598, 11301059, 15579007

6. TRPM4,5 transport extracellular Na+ to cytosol
Most members of the TRP channel family are permeable to Ca2+. Although TRPM4 and 5 can be activated by increased levels of intracellular Ca2+, they are impermeable to it. Instead, they are monovalent-selective with highest affinity for Na+ transport, of which leads to depolarization of the membrane (Launay et al. 2002, Prawitt et al. 2003). They play a central role in cardiomyocytes, neurons, endocrine pancreas cells, kidney epithelial cells and cochlea hair cells.
Reaction: Na+ [extracellular region] → Na+ [cytosol]
Catalyst: TRPM4,5 [plasma membrane], sodium channel activity
Where:
  TRPM4,5 = any of TRPM4, TRPM5
PMID: 12015988, 14634208

7. TRPA1 tetramer binds TRPA1 antagonists
Transient receptor potential cation channel subfamily A member 1 (TRPA1) is a homotetrametric channel expressed in the PNS and CNS which involved in pain detection. It acts as a sensor of chemical, thermal, mechanical and somotic stimuli. The pyrazolone derivatives metamizole (dipyrone), propyphenazone and antipyrine are thought to act as antagonists at the TRPA1 channel to produce analgesic affects (Nassini et al. 2015).
Reaction: TRPA1 antagonists [extracellular region] + TRPA1 tetramer [plasma membrane] → TRPA1 tetramer:TRPA1 antagonists [plasma membrane]
Where:
  TRPA1 antagonists = any of metamizole, phenazone, propyphenazone
  metamizole = metamizole [Guide to Pharmacology:10608]
  phenazone = phenazone [PubChem Compound:2206]
  propyphenazone = propyphenazone [PubChem Compound:3778]
  TRPA1 tetramer:TRPA1 antagonists = complex of TRPA1 antagonists, TRPA1 tetramer
PMID: 25765567

Participating genes (25): MCOLN1, MCOLN2, MCOLN3, TRPA1, TRPC1, TRPC3, TRPC4, TRPC4AP, TRPC5, TRPC6, TRPC7, TRPM1, TRPM2, TRPM3, TRPM4, TRPM5, TRPM6, TRPM7, TRPM8, TRPV1, TRPV2, TRPV3, TRPV4, TRPV5, TRPV6